Relations of Homo sapiens SACM1L in Comparative Toxicogenomics Database, through Pathway Commons
This database curates links between chemicals and genes. Its gene-to-gene pairs are inferred by rule, often only because both genes are linked to the same chemical, so the cited papers may not show a direct effect.

SACM1L has its expression controlled by FGF2 [PMID 37664457]; INS [PMID 28628672].
SACM1L has its state changed by AQP7 [PMID 11972053, 32406909]; AQP9 [PMID 11972053, 19341753, 32406909]; AS3MT [PMID 28537708, 32406909]; CTSL [PMID 23968587, 32406909]; GSTO1 [PMID 16930657, 32406909]; PNP [PMID 12928150, 19248796, 32406909]; SLCO1B1 [PMID 16479312, 32406909].
SACM1L is affected by (-)-epigallocatechin 3-gallate [PMID 22079256]; 3-isobutyl-1-methyl-7H-xanthine [PMID 28628672]; Bisphenol B [PMID 34186270]; N(alpha)-methyl-L-tryptophan [PMID 31054353]; Resveratrol [PMID 23557933]; antimycin A [PMID 33512557]; aristolochic acid A [PMID 33212167]; arsenite(3-) [PMID 32406909]; benzo[e]pyrene [PMID 30157460]; bisphenol F [PMID 28628672, 34186270]; copper(II) sulfate [PMID 19549813]; dexamethasone [PMID 28628672]; diazinon [PMID 22964155]; dicrotophos [PMID 28302478]; ethyl methanesulfonate [PMID 23649840]; formaldehyde [PMID 23649840]; indometacin [PMID 28628672]; ivermectin [PMID 32959892]; methapyrilene [PMID 30157460]; methyl methanesulfonate [PMID 23649840]; nickel sulfate [PMID 16780908]; potassium chromate [PMID 22079256]; ribonucleotide; rotenone [PMID 33512557]; valproic acid [PMID 25979313, 29154799].
SACM1L is in a complex with G3BP1.